RHEA:51072: aryl-sulfate sulfotransferase

Enzyme classification: EC 2.8.2.22, aryl-sulfate sulfotransferase
Equation: an aryl sulfate + a phenol = an aryl sulfate + a phenol
Participants:
- an aryl sulfate [phenyl sulfate oxoanion]: CHEBI:140317; formula C6O4SR5, charge -1; SMILES *c1c(*)c(*)c(OS(=O)(=O)[O-])c(*)c1*
- a phenol [phenols]: CHEBI:33853; formula C6HOR5, charge 0; SMILES *c1c(*)c(*)c(O)c(*)c1*
- an aryl sulfate [phenyl sulfate oxoanion]: CHEBI:140317; formula C6O4SR5, charge -1; SMILES *c1c(*)c(*)c(OS(=O)(=O)[O-])c(*)c1*
- a phenol [phenols]: CHEBI:33853; formula C6HOR5, charge 0; SMILES *c1c(*)c(*)c(O)c(*)c1*
Reaction SMILES (left to right): *C1=C(*)C(*)=C(OS(=O)(=O)[O-])C(*)=C1*.*C1=C(*)C(*)=C(O)C(*)=C1*>>*C1=C(*)C(*)=C(OS(=O)(=O)[O-])C(*)=C1*.*C1=C(*)C(*)=C(O)C(*)=C1*
Status: approved, chemically balanced.
Gene Ontology function: GO:0047686 arylsulfate sulfotransferase activity
Cross-references: MetaCyc ARYLSULFATE-SULFOTRANSFERASE-RXN; KEGG R02996
Comment: Transfer of a sulfate group from a phenol sulfate ester to other phenolic compounds.
General form of 2 reaction(s):
- 4-methylumbelliferone sulfate + phenol = phenyl sulfate + 4-methylumbelliferone (RHEA:79263)
- 2-naphthyl sulfate + phenol = phenyl sulfate + 2-naphthol (RHEA:79267)

Enzymes curated in Swiss-Prot (9 proteins, 8 organisms):
- Escherichia coli O6:H1 (strain CFT073 / ATCC 700928 / UPEC): assT, Arylsulfate sulfotransferase AssT (Q8FDI4; experimental; PMID:18565543, PMID:19036922, PMID:24601529)
- Lelliottia amnigena (Enterobacter amnigenus): astA, Arylsulfate sulfotransferase AssT (Q9XDP2; experimental; PMID:10600454)
- Dehalobacterium formicoaceticum: assT, Arylsulfate sulfotransferase (P0DY91; curator inference; PMID:39560778)
- Desulfitobacterium dehalogenans (strain ATCC 51507 / DSM 9161 / JW/IU-DC1): assT, Arylsulfate sulfotransferase (I4AC25; curator inference; PMID:39560778)
- Desulfitobacterium hafniense (Desulfitobacterium frappieri): assT, Arylsulfate sulfotransferase C (A0A0W1JK39; curator inference; PMID:39560778)
- Desulfitobacterium hafniense (strain DSM 10664 / DCB-2): astA, Arylsulfate sulfotransferase A (B8FRJ0; curator inference; PMID:39560778); astB, Arylsulfate sulfotransferase B (B8FZF6; curator inference; PMID:39560778)
- Desulfosporosinus orientis (strain ATCC 19365 / DSM 765 / NCIMB 8382 / VKM B-1628 / Singapore I) (Desulfotomaculum orientis): assT, Arylsulfate sulfotransferase (G7W8N6; curator inference; PMID:39560778)
- Hungatella effluvii: assT, Arylsulfate sulfotransferase (A0A2V3YHY1; curator inference; PMID:39560778)

Literature: PMID:19036922, PMID:3460636, PMID:17202651, PMID:2347024, PMID:8576095, PMID:1525935, PMID:1806284, PMID:7820100
